# CRL4-DCAF9 E3 ubiquitin ligase complex, CUL4B variant
Organism: Homo sapiens
Complex Portal accession: CPX-2809
Also called: CRL4-WDTC1 E3 ubiquitin ligase complex, CUL4A variant; CRL4(WDTC); CRL4(DCAF9)
Assembly: Heterotetramer

E3 ubiquitin ligase which catalyzes the transfer of ubiquitin from an E2 enzyme to a substrate bound to a substrate receptor DCAF8. The complex is active in the negative regulation of adipogenesis and fat formation.

Properties: The cullin protein (CUL4A/B) acts as an assembly factor that provides a scaffold for assembly of a RING box-domain protein (RBX1), the adaptor protein (DDB1) and a substrate receptor known as a DCAFs (DDB1 and Cullin4-Associated Factor) recruited by DDB1 which in turn recognize specific substrate proteins for ubiquitination. DDB1 uses one of its three beta-propeller domains to anchor to the N-terminal region of CUL4 whilst the other two form an interwoven double-propeller U-shaped fold which provide a binding surface for DCAF proteins.

Gene Ontology: Cul4B-RING E3 ubiquitin ligase complex (GO:0031465); ubiquitin binding (GO:0043130); ubiquitin protein ligase activity (GO:0061630); negative regulation of adipose tissue development (GO:1904178)

Components:
1. RBX1 (E3 ubiquitin-protein ligase RBX1, UniProt P62877), 1 copy
2. CUL4B (Cullin-4B, UniProt Q13620), 1 copy
3. DDB1 (DNA damage-binding protein 1, UniProt Q16531), 1 copy
4. WDTC1 (WD and tetratricopeptide repeats protein 1, UniProt Q8N5D0), 1 copy

EC: 2.3.2.27
Reactome: R-HSA-976149
PDB structures: 3I7N
Evidence: biological system reconstruction evidence based on inference from background scientific knowledge used in manual assertion (ECO:0005547)
References: PMID 16949367, PMID 27113764